# Ketanserin tartrate
KEGG drug D08099
Also called: Sufrexal (TN)

Properties
Formula: C22H22FN3O3. C4H6O6
Exact mass: 545.1810
Mol weight: 545.51

Efficacy
Antihypertensive, Vasodilator (peripheric), Serotonin receptor antagonist

Targets
HTR2A

Pathways of the targets
Calcium signaling pathway (hsa04020)
Neuroactive ligand-receptor interaction (hsa04080)
Serotonergic synapse (hsa04726)

Interactions
Drug interaction

Class
Cardiovascular agent
DG01466  Adrenergic receptor antagonist
DG01465  alpha-Adrenergic receptor antagonist
DG01457  alpha1-Adrenergic receptor antagonist
Anti-allergic agent
DG01557  Histamine receptor antagonist
DG01482  Histamine receptor H1 antagonist

Classification
Anatomical Therapeutic Chemical (ATC) classification > C CARDIOVASCULAR SYSTEM > C02 ANTIHYPERTENSIVES > C02K OTHER ANTIHYPERTENSIVES > C02KD Serotonin antagonists > C02KD01 Ketanserin
Drug groups > Cardiovascular agent > DG01466  Adrenergic receptor antagonist > DG01465  alpha-Adrenergic receptor antagonist > DG01457  alpha1-Adrenergic receptor antagonist > DG00265  Ketanserin
Drug groups > Anti-allergic agent > DG01557  Histamine receptor antagonist > DG01482  Histamine receptor H1 antagonist > DG00265  Ketanserin
Target-based classification of drugs > G Protein-coupled receptors > Rhodopsin family > Serotonin > HTR2A

Comment
ATC code: C02KD01
Chemical structure group: DG00265

Cross-references
CAS: 83846-83-7
PubChem: 96024789
ChEBI: 183637
LigandBox: D08099
NIKKAJI: J260.440J
